Glycan: Manninotriose
KEGG glycan G00501
Also called: (Gal)2 (Glc)1

Properties:
- Mass: 504.4
- Composition: (Gal)2 (Glc)1

Comment:
- Same as: C05404
